Organism: Homo sapiens
Assembly: Heteropentamer

Components:
- CHRNB2 processed chain (Neuronal acetylcholine receptor subunit beta-2, UniProt P17787-PRO_0000000379)
- CHRNA5 processed chain (Neuronal acetylcholine receptor subunit alpha-5, UniProt P30532-PRO_0000000356)
- CHRNA4 processed chain (Neuronal acetylcholine receptor subunit alpha-4, UniProt P43681-PRO_0000000351)

Ligands: acetylcholine (CHEBI:15355); nicotine (CHEBI:18723)
Disease: Epilepsy [EFO:0000474]; Susceptibility to nicotine dependence [EFO:0003768]: Long term nicotine use can lead to neural adaptation either through post-translational upregulation of receptors at the plasma membrane, especially the high-affinity alpha4-beta2 type, or desensitisation or permanent inactivation affecting endogenous acetylcholine activation and pre-synaptic dopamine release. Related to an alpha5-D398N mutation.; Susceptibility to develop lung cancer [EFO:0001071]
Rhea reactions: RHEA:29463, RHEA:34963, RHEA:29671
ChEMBL targets: CHEMBL3038461
Evidence: biological system reconstruction evidence based on orthology evidence used in manual assertion (ECO:0005544)
References: PMID 24144909, PMID 20566638, PMID 19126755, PMID 10353988, PMID 19481063, PMID 25460185

Complex: Neuronal nicotinic acetylcholine receptor complex, alpha4-alpha5-beta2
Complex Portal accession: CPX-218
Also called: neuronal nicotinic acetylcholine-gated receptor-channel complex; neuronal nicotinic acetylcholine-gated cation channel complex; neuronal nicotinic acetylcholine-gated receptor complex; ionotropic acetylcholine receptor complex; neuronal acetylcholine receptor; alpha4-alpha5-beta2; neuronal nicotinic acetylcholine-gated ion channel complex; neuronal nicotinic cholinergic receptor complex, alpha4-alpha5-beta2

A ligand-gated ion channel receptor complex that is sensitive to endogenous achetylcholine and exogenous nicotinic agents. Ligand binding causes a conformational change of the receptor resulting in the formation of a pore that is permeable to Na+ and/or Ca2+ (inward) and K+ (outward) thereby depolarising the neuron. Mediates fast, short-lived, predominantly post-synaptic (PMID:8461135) transmission of neurotransmitters. Mainly found in Central Nervous System. Has limited nicotine sensitivity compared to alpha4-beta2 receptor and is insensitive to pro-inflammatory cytokines, such as TNF-alpha or IL-1beta.

Properties: Pentamer with predicted stoichiometry of 2x alpha4-2x beta2-1x alpha5. The alpha subunit always supplies the ‘plus’-side of the ligand binding interface and determines ligand affinity whilst any subunit can supply the ‘minus’-binding side which determines ligand selectivity. At least two ligand binding sides are present. The alpha5 subunit can only occupy the 5th position and does not contribute to the ligand binding interfaces. Each subunit has four transmembrane domains and the transmembrane domains 2 line the channel influencing channel conductance and ion selectivity. Signal sequences guide cotranslational assembly in the ER membrane. Palmitoylation of cysteine residues during assembly influence cell-specific expression on the plasma membrane. N-linked, NH2-terminal glycosylation is required for insertion into the plasma membrane. Phosphorylation of the cytoplasmic loop regulates assembly, expression and function. MW ~290 kD for pentamer.

Gene Ontology: nicotinic acetylcholine-gated receptor-channel complex (GO:0005892); acetylcholine-gated cation channel activity (GO:0022848); membrane depolarization (GO:0051899); acetylcholine binding (GO:0042166)